Regulation of IFNA/IFNB signaling

Organism: Homo sapiens
Source: Reactome R-HSA-912694; GO: regulation of type I interferon-mediated signaling pathway (GO:0060338)

Parent pathway: Interferon alpha/beta signaling

There are several proteins and mechanisms involved in controlling the extent of ligand stimulation of IFNA/B signaling. These mechanisms can effect every step of the IFNA/B cascade. Dephosphorylation of JAK and STAT by SHP protein phosphatases, inhibition of STAT function in the nucleus by protein inhibitors of activated STATs (PIAS) proteins, inhibition of tyrosine kinase activity of JAKs by SOCS as well as inhibition of JAK and IFNAR2 interaction by UBP43 are few of the negative regulation mechanisms in controling type I IFN signaling.
Evidence (PubMed): 10526574, 16311601, 16710296

Steps, following the curated links (steps without a link are placed after those that make their inputs):

Step 1: Dephosphorylation of TYK2 by PTP1B
TYK2 bears the substrate recognition motif for PTP1B, and on IFN stimulation PTP1B interacts with and dephosphorylates TYK2.
Inputs: IFNA/B:IFNAR2:p-JAK1:STAT2:IFNAR1:p-TYK2 [plasma membrane] + H2O [cytosol]
Outputs: IFNA/B:IFNAR2:p-JAK1:STAT2:IFNAR1:TYK2 [plasma membrane] + Pi [cytosol]
Catalyst: PTPN1 [cytosol], protein tyrosine phosphatase activity (EC 3.1.3.48)
Where:
  IFNA/B:IFNAR2:p-JAK1:STAT2:IFNAR1:p-TYK2 = complex of IFNA/B:IFNAR2:p-JAK1:STAT2, IFNAR1:p-TYK2
  IFNA/B:IFNAR2:p-JAK1:STAT2 = complex of IFNAR2:p-JAK1:STAT2, IFNA/B
  IFNAR2:p-JAK1:STAT2 = complex of p-JAK1 {O4'-phospho-L-tyrosine}, STAT2, IFNAR2-2
  IFNA/B = any of IFNA, IFNB1
  IFNA = any of IFNA10, IFNA14, IFNA16, IFNA17, IFNA2, IFNA21, IFNA4, IFNA5, IFNA6, IFNA7, IFNA8, IFNA1
  IFNAR1:p-TYK2 = complex of IFNAR1, p-TYK2 {O4'-phospho-L-tyrosine at 1055, O4'-phospho-L-tyrosine at 1054}
  IFNA/B:IFNAR2:p-JAK1:STAT2:IFNAR1:TYK2 = complex of IFNAR1:TYK2, IFNA/B:IFNAR2:p-JAK1:STAT2
  IFNAR1:TYK2 = complex of IFNAR1, TYK2
Evidence (PubMed): 11694501
Follows, from another pathway: Activation of JAK kinases (in Interferon alpha/beta signaling)
Followed by: step 2

Step 2: Dephosphorylation of JAK1 by SHP1
SHP1 directly associates with and dephosphorylates JAK1/2.
Inputs: IFNA/B:IFNAR2:p-JAK1:STAT2:IFNAR1:TYK2 [plasma membrane] + H2O [cytosol]
Outputs: IFNA/B:IFNAR2:JAK1:STAT2:IFNAR1:TYK2 [plasma membrane] + Pi [cytosol]
Catalyst: PTPN6 [cytosol], protein tyrosine phosphatase activity (EC 3.1.3.48)
Where:
  IFNA/B:IFNAR2:JAK1:STAT2:IFNAR1:TYK2 = complex of IFNAR1:TYK2, IFNA/B:IFNAR2:JAK1:STAT2
  IFNA/B:IFNAR2:JAK1:STAT2 = complex of IFNA/B, IFNAR2:JAK1:STAT2
  IFNAR2:JAK1:STAT2 = complex of STAT2, IFNAR2-2, JAK1
Evidence (PubMed): 18508557, 8943354

Step 3: Inhibition of JAK kinase activity by SOCS1/3
SOCS1/3 are the major negative regulators of IFNA/B signaling. They inhibit JAKs catalytic activity directly through their kinase inhibitory region (KIR) and turn off downstream IFNA/B signaling. SOCS1 may also prevent IFN signaling by targeting the signaling machinery to ubiquitin-proteasomal degradation pathway.
Inputs: IFNA/B:IFNAR2:JAK1:STAT2:IFNAR1:TYK2 [plasma membrane] + SOCS-1 and SOCS-3 [cytosol]
Outputs: p-TYK2:p-IFNAR1:SOCS-1/SOCS-3:IFNA/B:IFNAR2:p-JAK1:STAT2 [plasma membrane]
Where:
  SOCS-1 and SOCS-3 = any of SOCS1, SOCS3
  p-TYK2:p-IFNAR1:SOCS-1/SOCS-3:IFNA/B:IFNAR2:p-JAK1:STAT2 = complex of p-IFNAR1:p-TYK2:SOCS-1/SOCS-3, IFNA/B:IFNAR2:p-JAK1:STAT2
  p-IFNAR1:p-TYK2:SOCS-1/SOCS-3 = complex of p-TYK2 {O4'-phospho-L-tyrosine at 1055, O4'-phospho-L-tyrosine at 1054}, SOCS-1 and SOCS-3, p-IFNAR1
  p-IFNAR1: with O4'-phospho-L-tyrosine at 466, O4'-phospho-L-tyrosine at 481
Follows, from another pathway: Recruitment of IFNAR1 (in Interferon alpha/beta signaling)

Step 4: Dephosphorylation of STAT1 by SHP2
SHP2 negatively regulates the IFN-induced JAK-STAT pathway by dephosphorylating STAT1 on Y701.
Inputs: IFNA/B:IFNAR2:p-JAK1:STAT2:p-IFNAR1:p-TYK2:p-STAT2:p-STAT1 [plasma membrane] + H2O [cytosol]
Outputs: IFNA/B:IFNAR2:p-JAK1:STAT2:p-IFNAR1:p-TYK2:p-STAT2:STAT1 [plasma membrane] + Pi [cytosol]
Catalyst: PTPN11 [cytosol], protein tyrosine phosphatase activity (EC 3.1.3.48)
Where:
  IFNA/B:IFNAR2:p-JAK1:STAT2:p-IFNAR1:p-TYK2:p-STAT2:p-STAT1 = complex of IFNAR2:p-JAK1:STAT2, IFNA/B, p-STAT2:p-STAT1:p-IFNAR1:p-TYK2
  p-STAT2:p-STAT1:p-IFNAR1:p-TYK2 = complex of p-STAT2:p-STAT1, p-TYK2 {O4'-phospho-L-tyrosine at 1055, O4'-phospho-L-tyrosine at 1054}, p-IFNAR1
  p-STAT2:p-STAT1 = complex of p-STAT1, p-STAT2
  p-STAT1 = any of p-STAT1-alpha {O4'-phospho-L-tyrosine at 701}, p-STAT1-beta
  p-STAT1-beta: with O4'-phospho-L-tyrosine at 701
  p-STAT2: with O4'-phospho-L-tyrosine at 690
  IFNA/B:IFNAR2:p-JAK1:STAT2:p-IFNAR1:p-TYK2:p-STAT2:STAT1 = complex of IFNAR2:p-JAK1:STAT2, p-STAT2:STAT1:p-IFNAR1:p-TYK2, IFNA/B
  p-STAT2:STAT1:p-IFNAR1:p-TYK2 = complex of p-TYK2 {O4'-phospho-L-tyrosine at 1055, O4'-phospho-L-tyrosine at 1054}, p-IFNAR1, p-STAT2:STAT1
  p-STAT2:STAT1 = complex of STAT1 alpha/beta, p-STAT2
  STAT1 alpha/beta = any of STAT1-1, STAT1-2
Evidence (PubMed): 18508557, 10022928
Follows, from another pathway: Phosphorylation of STAT1 (in SARS-CoV-2 activates/modulates innate and adaptive immune responses)

Step 5: UBP43 binds IFNAR2 and prevents JAK1 interaction
UBP43, a type I IFN-inducible cysteine protease acts as a negative regulator of type I IFN signaling. UBP43 binds directly to IFNAR2 and blocks JAK-receptor interaction leading to inhibition of downstream phosphorylation and other signaling events.
Inputs: USP18 [cytosol] + IFNAR2-2 [plasma membrane]
Outputs: IFNAR2c:UBP43 [plasma membrane]
Where:
  IFNAR2c:UBP43 = complex of USP18, IFNAR2-2
Evidence (PubMed): 16710296

Members (25): IFNA1, IFNA10, IFNA14, IFNA16, IFNA17, IFNA2, IFNA21, IFNA4, IFNA5, IFNA6, IFNA7, IFNA8, IFNAR1, IFNAR2, IFNB1, JAK1, PTPN1, PTPN11, PTPN6, SOCS1, SOCS3, STAT1, STAT2, TYK2, USP18